MNXR137094: Lipoamide Transport

Reaction: PMF [side 1] + (R)-lipoamide [side 1] = PMF [side 2] + (R)-lipoamide [side 2]
Mass and charge balanced. Transport between compartments.
Compounds:
- PMF (MNXM01; mnx:PMF), H, charge 1, SMILES [H+]
- (R)-lipoamide (MNXM1024; chebi:83094), C8H15NOS2, charge 0, SMILES NC(=O)CCCC[C@@H]1CCSS1

The same reaction in each source database:
- BiGG LPAMt (Lipoamide Transport): H+ [cytosol] + Lipoamide C8H15NOS2 [cytosol] = H+ [extracellular] + Lipoamide C8H15NOS2 [extracellular]
- BiGG LPAMtm (Transport of Lipoamide, Mitochondrial): H+ [cytosol] + Lipoamide C8H15NOS2 [cytosol] = H+ [mitochondrion] + Lipoamide C8H15NOS2 [mitochondrion]
- ModelSEED rxn12577 (Lipoamide transport via proton symport): H+ [outside] + Lipoamide [outside] = H+ [inside] + Lipoamide [inside]
- VMH LPAMt: h [extracellular] + lipoamide [extracellular] => h [cytosol] + lipoamide [cytosol]
- VMH LPAMtm: h [mitochondrion] + lipoamide [mitochondrion] => h [cytosol] + lipoamide [cytosol]
